Latent Transforming growth Factor beta expression leads to Activation, TGF-beta pathway
Key event relationship 2152, AOP-Wiki
Upstream event: Latent Transforming growth Factor beta expression
Downstream event: Activation, TGF-beta pathway

Part of:
- Toll-like receptor 4 activation and peroxisome proliferator-activated receptor gamma inactivation leading to pulmonary fibrosis (AOP 347)